Published model iRS1597: Glycerolipid metabolism
Organism: Arabidopsis thaliana
8 reactions and 27 genes.
The model file names no subsystems; reactions are grouped by the subsystem or pathway that their identifiers have in BiGG, VMH, KEGG or MetaCyc, so a group may be only a fragment of its pathway.

1. D-Glyceraldehyde:NAD+ oxidoreductase
   NADH + 2 H+ + D-Glycerate <=> H2O + NAD+ + D-Glyceraldehyde  (cytoplasm)
   Genes: ALDH7B4 [AT1G54100]

2. Diglucosyl diacylglycerol synthase
   UDP-glucose + 3-D-Glucosyl-1,2-diacylglycerol => UDP + H+ + Diglucosyl-diacylglycerol  (cytoplasm)
   Genes: CALS1 [AT1G05570] or AT1G11880 or AT1G14070 or FUT6 [AT1G14080] or EBS3 [AT1G16900] or EBS1 [AT1G71220] or FUT13 [AT1G71990] or AT1G78800 or FUT2 [AT2G03210] or CALS5 [AT2G13680] or FUT10 [AT2G15350] or FUT5 [AT2G15370] or LEW3 [AT2G40190] or AT2G44660 or GAUT9 [AT3G02350] or QUA1 [AT3G25140] or SQD2 [AT5G01220] or ALG10 [AT5G02410] or AT5G14850 or PNT1 [AT5G22130] or AT5G38460

3. Digalactosyl-diacylglycerol galactohydrolase
   H2O + Digalactosyl-diacylglycerol => D-Galactose + 1,2-Diacyl-3-beta-D-galactosyl-sn-glycerol  (cytoplasm)
   Genes: AT3G56310

4. UDP-sulfoquinovose:diacylglycerol alpha-D-sulfoquinovosyltransferase
   UDP + H+ + Sulfoquinovosyldiacylglycerol => 1,2-Diacyl-sn-glycerol + UDP-6-sulfoquinovose  (cytoplasm)
   Genes: CALS1 [AT1G05570] or AT1G11880 or AT1G14070 or FUT6 [AT1G14080] or EBS3 [AT1G16900] or EBS1 [AT1G71220] or FUT13 [AT1G71990] or AT1G78800 or FUT2 [AT2G03210] or CALS5 [AT2G13680] or FUT10 [AT2G15350] or FUT5 [AT2G15370] or LEW3 [AT2G40190] or AT2G44660 or GAUT9 [AT3G02350] or QUA1 [AT3G25140] or SQD2 [AT5G01220] or ALG10 [AT5G02410] or AT5G14850 or PNT1 [AT5G22130] or AT5G38460

5. 1,2-Diacyl-sn-glycerol 3-phosphate phosphohydrolase
   Orthophosphate + 1,2-Diacyl-sn-glycerol <=> H2O + Phosphatidate  (cytoplasm)

6. UDPgalactose:1,2-diacylglycerol 3-beta-D-galactosyltransferase
   UDP-D-galactose + 1,2-Diacyl-sn-glycerol => UDP + H+ + 1,2-Diacyl-3-beta-D-galactosyl-sn-glycerol  (cytoplasm)
   Genes: MGDC [AT2G11810] or MGD1 [AT4G31780] or MGD2 [AT5G20410]

7. acyl-CoA:sn-glycerol-3-phosphate 1-O-acyltransferase
   Acyl-CoA + sn-Glycerol 3-phosphate => CoA + 1-Acyl-sn-glycerol 3-phosphate  (cytoplasm)

8. acyl-CoA:1-acyl-sn-glycerol-3-phosphate 2-O-acyltransferase
   Acyl-CoA + 1-Acyl-sn-glycerol 3-phosphate => CoA + Phosphatidate  (cytoplasm)
   Genes: ATS2 [AT4G30580]

Genes: ALDH7B4, ATS2, MGDC, MGD1, MGD2, CALS1, AT1G11880, AT1G14070, FUT6, EBS3, EBS1, FUT13, AT1G78800, FUT2, CALS5, FUT10, FUT5, LEW3, AT2G44660, GAUT9, QUA1, SQD2, ALG10, AT5G14850, PNT1, AT5G38460, AT3G56310